Text mining of the figure suggests these Homo sapiens genes: AMD1, SMS, SRM, MTAP

Caption: The methionine salvage pathway. Enzymes: adenosylmethionine decarboxylase (AMD1; EC 4.1.1.50); methionine adenosyltransferase (MAT); methylthioadenosine phosphorylase (MTAP); ornithine decarboxylase (ODC); spermine synthase (SMS); spermidine synthase (SRM)
Paper: One-Carbon Metabolism and Midbrain Dopaminergic Cells in Lesch-Nyhan Disease. Shaima Alsuwaidi, et al. Mol Syndromol. 2025 Nov 7;NA(NA). PMC12707950, F11
Pathway figure: Methionine salvage pathway
